MNXR189131: Hippurate (Benzoylglycinate) Formation

Reaction: benzoyl-CoA + glycine = N-benzoylglycine + H(+) + CoA
Mass and charge balanced.
EC numbers: 2.3.1.71 (glycine N-benzoyltransferase)

The same reaction in each source database:
- BiGG BGLYFm (Hippurate (Benzoylglycinate) Formation): Coenzyme A + H+ + N-Benzoylglycine = Glycine + Benzoyl Coenzyme A
- KEGG R02452 (benzoyl-CoA:glycine N-benzoyltransferase): Benzoyl-CoA + Glycine <=> CoA + Hippurate
- MetaCyc GLYCINE-N-BENZOYLTRANSFERASE-RXN: benzoyl-CoA + glycine => H+ + hippurate + coenzyme A
- Rhea 18493: benzoyl-CoA + glycine = N-benzoylglycine + CoA + H(+)
- SABIO-RK 2385: Glycine + Benzoyl-CoA = Coenzyme A + Hippurate
- ModelSEED rxn01773 (Benzoyl-CoA:glycine N-benzoyltransferase; R02452; benzoyl CoA-amino acid N-acyltransferase; benzoyl-CoA:glycine N-acyltransferase; benzoyl-CoA:glycine N-benzoyltransferase; glycine N-benzoyltransferase): Glycine + Benzoyl-CoA = CoA + H+ + Hippurate
- VMH BGLYFm: Glycine + Benzoyl-CoA => h + Coenzyme A + N-benzoylglycinate
